MPC1L (Homo sapiens): relations recorded in Comparative Toxicogenomics Database

MPC1L is affected by benzo[a]pyrene [PMID 30157460]; bisphenol A [PMID 31601247]; butanal [PMID 26079696]; fulvestrant [PMID 31601247]; rotenone [PMID 29955902].